MNXR177436: RXN-9178.c

Reaction: Heliocide H3 (MNXM18319) = beta-myrcene (MNXM2022) + hemigossypolone (MNXM738948)
Not balanced or not checked.
Compounds:
- Heliocide H3 (MNXM18319; chebi:172650), C25H30O5, charge 0, SMILES CC(C)=CCCC1=CCC2C(=O)C3=C(C(=O)C2(C)C1)C(C(C)C)=C(O)C(O)=C3C=O
- beta-myrcene (MNXM2022; chebi:17221), C10H16, charge 0, SMILES C=CC(=C)CCC=C(C)C
- hemigossypolone (MNXM738948; metacycM:CPD-9749), C15H15O5, charge -1, SMILES CC(C)C1=C2C(=O)C(C)CC(=O)C2=C(C=O)C([O-])=C1O

The same reaction in each source database:
- ModelSEED rxn25422 (RXN-9178.c): Myrcene + hemigossypolone = 2 H+ + HH3
